Organism: Prochlorococcus marinus (strain MIT 9312)

Sub-pathway: L-valine from pyruvate
Step 2 of 4: Ketol-acid reductoisomerase (NADP(+)), gene ilvC (PMT9312_1412), UniProt Q319H3, EC 1.1.1.86
  (2R)-2,3-dihydroxy-3-methylbutanoate + NADP(+) = (2S)-2-acetolactate + NADPH + H(+) [RHEA:22068]
  (2R,3R)-2,3-dihydroxy-3-methylpentanoate + NADP(+) = (S)-2-ethyl-2-hydroxy-3-oxobutanoate + NADPH + H(+) [RHEA:13493]
  Cofactors: Mg(2+)
  Evidence for the pathway: by sequence model
Step 3 of 4: Dihydroxy-acid dehydratase, gene ilvD (PMT9312_0782), UniProt Q31BA3, EC 4.2.1.9
  (2R)-2,3-dihydroxy-3-methylbutanoate => 3-methyl-2-oxobutanoate + H2O [RHEA:24809]
  (2R,3R)-2,3-dihydroxy-3-methylpentanoate => (S)-3-methyl-2-oxopentanoate + H2O [RHEA:27694]
  Cofactors: [2Fe-2S] cluster, Mg(2+)
  Evidence for the pathway: by sequence model

Pathway: L-valine biosynthesis (amino-acid biosynthesis) in Prochlorococcus marinus (strain MIT 9312).
